Caption: Simplified schematic representation of phenylapropanoid/flavonoid biosynthesis pathway leading to the accumulation of anthocyanins in Fragaria × ananassa. Enzymes involved in each of the intermediate steps are shown by blue text in the left side of the arrow and the genes whose expressions were studied were shown by red text in the right side of the arrow. Key flavonoid end products are shown in boxes. Dotted arrows indicate the points where the pathway diverts from biosynthesis of anthocyanin to proanthocyanidin. Details of the genes involved in each of the steps are shown in and .
Paper: Expression Profiling of Regulatory and Biosynthetic Genes in Contrastingly Anthocyanin Rich Strawberry (Fragaria × ananassa) Cultivars Reveals Key Genetic Determinants of Fruit Color. Mohammad Rashed Hossain, et al. Int J Mol Sci. 2018 Mar;19(3):656. PMC5877517, F6
Pathway figure: Simplified schematic representation of phenylapropanoid/flavonoid biosynthesis pathway leading to the accumulation of anthocyanins in Fragaria × ananassa
